A biochemical reaction

## Equation
24-epi-Campesterol + NADPH + H+ + Oxygen <=> Brassicasterol + NADP+ + 2 H2O

## Compounds
H2O (C00001, H2O)
NADPH (C00005, C21H30N7O17P3)
NADP+ (C00006, C21H29N7O17P3)
Oxygen (C00007, O2)
H+ (C00080, H)
Brassicasterol (C08813, C28H46O)
24-epi-Campesterol (C21106, C28H48O)

## Substrate-product pairs
NADPH / NADP+ (RC00001)
Brassicasterol / 24-epi-Campesterol (RC01886)

## Pathways
Steroid biosynthesis (map00100)
Metabolic pathways (map01100)
Biosynthesis of secondary metabolites (map01110)

Name of this reaction: 24-epi-campesterol,NADPH:oxygen oxidoreductase (22,23-dehydrogenating)
KEGG reaction R11097

## Enzymes
sterol 22-desaturase (EC 1.14.19.41)

## Orthologs
sterol 22-desaturase (CYP710A, K09832): Arabidopsis CYP710A3, CYP710A4, CYP710A2, CYP710A1

## Comment
CYP710A2
